Nolc1 (nucleolar and coiled-body phosphoprotein 1)
Rattus norvegicus, PhosphoSitePlus regulatory sites

Protein type: Nucleolus; RNA-binding; Transcription, coactivator/corepressor
UniProt: P41777

Modified sites with a known effect (3):
- S113 phosphorylation: AAPAKRAsLPQHAGK | function: activity, induced | process: transcription, altered | PMID 12167624
- S627 phosphorylation: KKGEKRAsSPFRRVR | function: activity, induced | process: transcription, altered | PMID 12167624
- S628 phosphorylation: KGEKRASsPFRRVRE | function: activity, induced | process: transcription, altered | PMID 12167624
